MNXR107686: D-arabinono-1,4-lactone lactonohydrolase

Reaction: H(+) (MNXM1) + D-arabinonate (MNXM2654) = D-arabinono-1,4-lactone (MNXM778) + H2O (WATER)
Mass and charge balanced.
Compounds:
- H(+) (MNXM1; mnx:PROTON), H, charge 1, SMILES [H+]
- D-arabinonate (MNXM2654; chebi:16157), C5H9O6, charge -1, SMILES O=C([O-])[C@@H](O)[C@H](O)[C@H](O)CO
- D-arabinono-1,4-lactone (MNXM778; chebi:16292), C5H8O5, charge 0, SMILES O=C1O[C@H](CO)[C@@H](O)[C@@H]1O
- H2O (WATER; mnx:WATER), H2O, charge 0, SMILES [H]O[H]
EC numbers: 3.1.1.120 (L-fucono-1,5-lactonase); 3.1.1.30 (D-arabinonolactonase)

The same reaction in each source database:
- KEGG R02714 (D-arabinono-1,4-lactone lactonohydrolase): D-Arabinono-1,4-lactone + H2O <=> D-Arabinonate
- MetaCyc D-ARABINONOLACTONASE-RXN: D-arabinono-1,4-lactone + H2O => D-arabinonate + H+
- Rhea 23108: D-arabinono-1,4-lactone + H2O = D-arabinonate + H(+)
- ModelSEED rxn01959 (D-Arabinono-1,4-lactone lactonohydrolase; D-arabinono-1,4-lactone lactonohydrolase; D-arabinonolactonase; R02714): H2O + D-Arabinono-1,4-lactone = H+ + D-Arabinonate
